EC 2.5.1.97: pseudaminic acid synthase

Reaction catalysed:
- 2,4-diacetamido-2,4,6-trideoxy-beta-L-altrose + phosphoenolpyruvate + H2O = pseudaminate + phosphate
Comments:
- The enzyme requires a divalent metal ion, the highest activity values are observed in the presence of Mn(2+) and CO(2+) (10 mM).
Class: Transferases (EC 2.-.-.-) > Transferring alkyl or aryl groups, other than methyl groups (EC 2.5.-.-) > Transferring alkyl or aryl groups, other than methyl groups (EC 2.5.1.-)
Rhea reactions: 2,4-diacetamido-2,4,6-trideoxy-beta-L-altrose + phosphoenolpyruvate + H2O = pseudaminate + phosphate (RHEA:31631)
Cofactors recorded on its proteins: a divalent metal cation (3)

Swiss-Prot proteins (3 in 3 organisms):
- Campylobacter jejuni subsp. jejuni serotype O:2 (strain ATCC 700819 / NCTC 11168): pseI (Q0P8U0)
- Campylobacter jejuni subsp. jejuni serotype O:23/36 (strain 81-176): pseI (Q939J8)
- Helicobacter pylori (strain ATCC 700392 / 26695) (Campylobacter pylori): pseI (O24980)
